Regulator: PTEN (phosphatase and tensin homolog) (part 1 of 2)
Species: Homo sapiens
Database: CollecTRI2
Regulator class: candidate transcription cofactor
Content: signed links from curated resources and from text mining of abstracts (ExTRI2); counts in brackets are statements of an increase or a decrease

Activated targets (200):
- ABTB1: SIGNOR (2 up, 0 down); PMID 11494141
- AIRE: ExTRI2; PMID 32588888
- ALPI (alkaline phosphatase, intestinal): ExTRI2; PMID 11313308
- ANGPT2: ExTRI2 (2 up, 0 down); PMID 16447257
- APC: ExTRI2; PMID 21241890
- ARID1A: ExTRI2; PMID 25776029
- ATG5: ExTRI2; PMID 29484437
- ATG7: ExTRI2; PMID 29593330
- ATM: ExTRI2 (2 up, 1 down); PMID 25870146, 26986476, 29522753
- BACH1 (BTB domain and CNC homolog 1): ExTRI2; PMID 33220333, 32967970
- BAK1: ExTRI2; PMID 33758618
- BAX: ExTRI2 (11 up, 3 down); PMID 21873427, 26564429, 26002438, 34956421, 23470565, 32862368, 35260041, 30971627 and 11 more
- BBC3: ExTRI2 (2 up, 0 down); PMID 26564429, 21873427
- BCL2L11: ExTRI2 (6 up, 2 down); PMID 21317224, 32353423, 36037365, 16051596, 32094299
- BCR (BCR activator of RhoGEF and GTPase): ExTRI2; PMID 31015337
- BECN1 (beclin 1): ExTRI2 (4 up, 3 down); PMID 29412697, 37505544, 34790751, 22781804, 26148846, 35647006, 19567134
- BHLHA15: ExTRI2; PMID 36168636
- BIRC2: ExTRI2; PMID 12888921
- BMAL1: ExTRI2 (4 up, 1 down); PMID 28602615, 27285754
- BMI1: ExTRI2 (3 up, 1 down); PMID 28602615, 24143385, 36497428, 31863623, 31204917, 19903340
- BMP2: ExTRI2; PMID 17179158
- BOK: ExTRI2; PMID 15905199
- BSG (basigin (Ok blood group)): ExTRI2; PMID 26356761, 26925795
- BTG1: ExTRI2; PMID 11310585
- BTG2: ExTRI2 (4 up, 0 down); PMID 29239139
- BUB1B: ExTRI2; PMID 25576921
- CASP3: ExTRI2 (11 up, 3 down); PMID 26564429, 32353423, 23470565, 33132349, 12918097, 19276401, 27499479, 32862368 and 7 more
- CASP8: ExTRI2; PMID 33132349
- CASP9: ExTRI2 (2 up, 0 down); PMID 26564429, 34632072
- CBX5: ExTRI2; PMID 36155262
- CCNA2: ExTRI2; PMID 34504554
- CCND2: ExTRI2; PMID 36411429
- CCNG2: ExTRI2; PMID 19784964
- CD276: ExTRI2; PMID 37163614
- CD40LG: ExTRI2; PMID 17469136
- CD55: ExTRI2 (2 up, 0 down); PMID 24599886
- CD82: ExTRI2; PMID 25051346
- CD8A: ExTRI2; PMID 33874915
- CDH1: ExTRI2 (10 up, 8 down); PMID 22332917, 31136988, 26880795, 33146702, 30090420, 24366426, 29030742, 16219695 and 11 more
- CDK6: ExTRI2; PMID 22429965, 34544752
- CDKN1A: ExTRI2 (17 up, 9 down); PMID 12839945, 17060456, 34743406, 19276401, 23275086, 34273354, 18374229, 34504554 and 16 more
- CDKN1B: ExTRI2 (21 up, 3 down); PMID 25649549, 10918569, 16425184, 10597304, 34976432, 22848272, 16574813, 31135180 and 25 more
- CDKN1C: ExTRI2; PMID 10724333
- CDKN2B (cyclin dependent kinase inhibitor 2B): ExTRI2 (2 up, 0 down); PMID 11325847, 28729699
- CDKN2D: ExTRI2; PMID 28729699
- CDX2: ExTRI2; PMID 18996641
- CFH: ExTRI2; PMID 36305462
- CHEK1: ExTRI2; PMID 28967905
- CHEK2 (checkpoint kinase 2): ExTRI2 (2 up, 0 down); PMID 28967905, 26986476
- CHKA: ExTRI2 (2 up, 0 down); PMID 16574813
- CLDN3 (claudin 3): ExTRI2; PMID 18996641
- CLDN4: ExTRI2; PMID 18996641
- COL11A2: ExTRI2 (2 up, 0 down); PMID 26002438, 26564429
- CYCS: ExTRI2; PMID 34956421, 32862368, 34632072
- DANCR: ExTRI2; PMID 33293663
- DCTN6: ExTRI2 (24 up, 11 down); PMID 11395387, 22848272, 28260104, 12405911, 11250155, 19190120, 16574813, 11230179 and 31 more
- DDIT4: ExTRI2; PMID 24515947
- DEFB4A: ExTRI2; PMID 17982039
- DHFR: ExTRI2; PMID 15782128
- DNMT3A: ExTRI2; PMID 33447058
- DRG1: ExTRI2 (2 up, 0 down); PMID 15520163
- DUSP1: ExTRI2, SIGNOR (3 up, 0 down); PMID 11494141, 11310585
- DUSP19: ExTRI2; PMID 36336681
- EDA: ExTRI2; PMID 20615404
- EGR2: SIGNOR (2 up, 0 down); PMID 11494141
- EIF2S1: ExTRI2; PMID 28674429
- EPAS1: ExTRI2 (2 up, 0 down); PMID 19483472
- ERRFI1: ExTRI2; PMID 30679310
- ESR2: ExTRI2 (4 up, 0 down); PMID 31604073
- FHIT: ExTRI2; PMID 17348444
- FOLH1: ExTRI2; PMID 35086953
- FOXA1: ExTRI2; PMID 29993139
- FOXO1: ExTRI2 (4 up, 3 down); PMID 36037365, 34552661, 25909227, 29069834, 31015337, 31410199, 21505104, 23389878 and 3 more
- FOXO3: ExTRI2 (8 up, 2 down); PMID 20223831, 32353423, 23580232, 25208626, 24727891, 21752881, 31135180, 27725205 and 3 more
- FYN: ExTRI2; PMID 37589761
- GATA3: ExTRI2; PMID 24721394
- GCH1: ExTRI2; PMID 21709207
- GFAP (glial fibrillary acidic protein): ExTRI2; PMID 10331435
- GHR: ExTRI2; PMID 36562110
- GPLD1: ExTRI2; PMID 17405772
- GPX1: ExTRI2; PMID 24063548
- GRM1: ExTRI2; PMID 35086953
- GUCY1A2 (guanylate cyclase 1 soluble subunit alpha 2): ExTRI2; PMID 37667322
- GZMB: ExTRI2; PMID 38214828
- H2AX: ExTRI2; PMID 26986476
- HAS3: ExTRI2; PMID 36305462
- HCLS1: SIGNOR (2 up, 0 down); PMID 11494141
- HMGCS1: ExTRI2; PMID 28972046
- HOXB4 (homeobox B4): ExTRI2; PMID 24143385
- HOXC10: ExTRI2; PMID 37733108
- IFIT2: ExTRI2; PMID 38214828
- IFNB1: ExTRI2 (2 up, 1 down); PMID 37598867, 31662325, 38214828, 26692175
- IFNG: ExTRI2; PMID 34162754
- IFNK: ExTRI2; PMID 37598867
- IGFBP3: ExTRI2 (3 up, 1 down); PMID 12839945, 15809062, 22085490
- IKBKB: ExTRI2; PMID 23981302
- IKZF1: ExTRI2; PMID 22291095
- IL12B: ExTRI2 (3 up, 0 down); PMID 24141770, 34162754
- IL1B (interleukin 1 beta): ExTRI2; PMID 37589761
- ING4: ExTRI2 (2 up, 0 down); PMID 24762396
- IRF3: ExTRI2; PMID 38214828
- ITGB1: ExTRI2; PMID 26425689
- JADE1: ExTRI2; PMID 23824745
- KIT: ExTRI2; PMID 28168101
- KLF4 (KLF transcription factor 4): ExTRI2; PMID 35637651
- KRT10: ExTRI2 (2 up, 0 down); PMID 24434152
- LIG1 (DNA ligase 1): ExTRI2; PMID 10970827
- MAD2L1: ExTRI2; PMID 31545428
- MAFF: ExTRI2; PMID 32967970
- MAGI2: ExTRI2; PMID 20956939
- MAN2C1: ExTRI2; PMID 21556061
- MAP1LC3A: ExTRI2 (3 up, 2 down); PMID 37505544, 29484437, 30245856, 22781804
- MAP1LC3B: ExTRI2; PMID 31558773
- MET: ExTRI2; PMID 33323972, 19939254
- MIR135B: ExTRI2; PMID 24735923, 25571954
- MIR181B1: ExTRI2; PMID 20797623
- MIR203B: ExTRI2; PMID 29717063
- MIR216A: ExTRI2; PMID 30061175
- MIR223: ExTRI2; PMID 31108094
- MIR382 (microRNA 382): ExTRI2; PMID 32796834
- MIR4286: ExTRI2; PMID 31074594
- MMP1: ExTRI2 (3 up, 1 down); PMID 28557373, 16972255
- MSH3: ExTRI2; PMID 20845481
- MSX1: ExTRI2; PMID 36305462
- MTDH (metadherin): ExTRI2 (2 up, 1 down); PMID 36348199, 21594648, 31814737, 31114332, 30535507
- MTSS1: ExTRI2 (4 up, 0 down); PMID 29175021, 30246429
- MTTP: ExTRI2; PMID 31821038
- MUC2: ExTRI2; PMID 20718712
- MXD1: ExTRI2; PMID 29228672, 11325847
- NEDD4: ExTRI2 (2 up, 1 down); PMID 18539596, 37605223, 23589096
- NEUROG3: ExTRI2; PMID 31341016
- NFIL3: SIGNOR (2 up, 0 down); PMID 11494141
- NFKBIZ: ExTRI2; PMID 33907827
- NHEJ1: ExTRI2 (3 up, 0 down); PMID 29739874
- NKX3-1: ExTRI2; PMID 16697957
- NOTCH1: ExTRI2; PMID 24143385
- NOX1 (NADPH oxidase 1): ExTRI2; PMID 36645971
- NOX4: ExTRI2; PMID 28557373
- NPEPPS: ExTRI2; PMID 29029453
- NR0B2: ExTRI2; PMID 27059688
- NR5A1: ExTRI2; PMID 22715467
- OTUD5: ExTRI2; PMID 35765958
- PABPC1: ExTRI2; PMID 32811821
- PAK1IP1: ExTRI2; PMID 31520002
- PARK7: ExTRI2 (3 up, 0 down); PMID 30402839, 32088353, 32417759
- PAX2 (paired box 2): ExTRI2; PMID 27991925
- PAX8: ExTRI2 (3 up, 0 down); PMID 31807182
- PCAT4: ExTRI2; PMID 17468839
- PCNT: ExTRI2; PMID 23574721
- PDPK1: ExTRI2; PMID 26425689, 28982851, 17826953
- PGAM5: ExTRI2; PMID 35663086
- PIK3CA: ExTRI2; PMID 32568377, 25544636
- PINK1: ExTRI2, SIGNOR (13 up, 0 down); PMID 11494141, 16447757, 33761355, 29241732, 25450579, 27308585, 24681957, 28323427 and 6 more
- PPARG: ExTRI2 (2 up, 0 down); PMID 33249138, 29387984, 35154423, 22056764
- PPM1A: ExTRI2 (3 up, 0 down); PMID 31909517, 18482992
- PPP1R15B: ExTRI2; PMID 22009178
- PRF1: ExTRI2; PMID 35201851
- PRKDC: ExTRI2; PMID 27527858
- PTCH1: ExTRI2; PMID 18787206
- PTPN6: ExTRI2; PMID 28208828
- RAD51: ExTRI2, IntAct (6 up, 2 down); PMID 17218262, 36361678, 28759753, 31320611, 22488521, 33138032, 19502790, 22114138 and 3 more
- RAP1A: ExTRI2; PMID 15782128
- RBL2: ExTRI2; PMID 19784964
- RCC1: ExTRI2; PMID 15782128
- RELA: ExTRI2 (2 up, 0 down); PMID 23981302, 38214828
- S100A4: ExTRI2 (2 up, 0 down); PMID 22740693
- SERPINB1: ExTRI2; PMID 10970827
- SERPINB5: ExTRI2 (5 up, 1 down); PMID 19342887, 29085510, 31861435
- SH2B2: SIGNOR (2 up, 0 down); PMID 11494141
- SHH: ExTRI2 (3 up, 0 down); PMID 18787206, 30741721, 34021128
- SIRT1: ExTRI2 (2 up, 1 down); PMID 27207584, 25557355
- SMIM10L1: ExTRI2; PMID 35290761
- SMPD1: ExTRI2 (2 up, 0 down); PMID 15968641, 15086520
- SPARC (secreted protein acidic and cysteine rich): ExTRI2 (2 up, 0 down); PMID 22567126, 31995609, 23382286
- SPINK1: ExTRI2; PMID 27738792
- STK11: ExTRI2; PMID 16407400, 29566768
- SYK: ExTRI2; PMID 28957395
- TAGLN: ExTRI2 (3 up, 0 down); PMID 31591355
- TAS2R63P: ExTRI2; PMID 32479694
- TERT: ExTRI2 (2 up, 0 down); PMID 25603978, 24817011
- TG: ExTRI2; PMID 31807182
- THBS1: ExTRI2 (3 up, 2 down); PMID 12839945, 15707585, 11274365, 10208463
- TIMP1: ExTRI2 (2 up, 1 down); PMID 15707585, 28932082
- TIMP2: ExTRI2 (2 up, 0 down); PMID 16773187, 28932082
- TMSB10: ExTRI2 (2 up, 0 down); PMID 33686397
- TNFSF10: ExTRI2 (3 up, 0 down); PMID 12140294, 23419514, 12351634, 12717346
- TOP2A: ExTRI2 (3 up, 0 down); PMID 28075472, 26657567
- TP53 (tumor protein p53): ExTRI2 (32 up, 10 down); PMID 15619344, 26564429, 19173293, 12839945, 17060456, 18363844, 19276401, 25954860 and 33 more
- TPO: ExTRI2; PMID 31807182
- TRIM39: ExTRI2 (2 up, 0 down); PMID 34643308
- TRPC6: ExTRI2; PMID 28430879, 20705603
- TRPM8: ExTRI2; PMID 29102663
- TXNIP: ExTRI2 (3 up, 0 down); PMID 33282728, 30394310
- USP11: ExTRI2; PMID 30733438
- USP18: ExTRI2; PMID 27980214
- USP4: ExTRI2; PMID 10970827
- UVRAG: ExTRI2; PMID 25216078
- VN1R17P: ExTRI2; PMID 19808686
- WNT5A: ExTRI2; PMID 30662831
- ZBTB16: ExTRI2 (2 up, 0 down); PMID 24339862, 30602500

Repressed targets (314):
- MDM2 (MDM2 proto-oncogene): ExTRI2 (0 up, 12 down); PMID 15090541, 28260104, 18363844, 33731308, 25902914, 31884961, 14575575, 27499479 and 3 more
- PTGS2: ExTRI2 (2 up, 5 down); PMID 19116448, 15016316, 15067356, 33132637, 27661110, 29770434
- LCN2: ExTRI2; PMID 27466505
- FOS: ExTRI2; PMID 17235455
- NOS3: ExTRI2 (0 up, 10 down); PMID 19962452, 24041947, 23806663, 16316638, 22341591, 16418168, 30790589
- CDC42: ExTRI2 (3 up, 2 down); PMID 21952626, 27119498, 22543585, 16773187, 17254962
- LARS2: ExTRI2 (0 up, 2 down); PMID 37039265
- ERG: ExTRI2; PMID 37608749
- EPHB3: ExTRI2; PMID 30683134
- FLT1: ExTRI2 (0 up, 2 down); PMID 21360018, 25894226
- CDK4 (cyclin dependent kinase 4): ExTRI2 (0 up, 4 down); PMID 26244501, 23044234, 31594766, 22429965, 35499228, 29436653
- PDCD4: ExTRI2; PMID 32110098
- STAT1: ExTRI2 (1 up, 1 down); PMID 31548239, 33741434
- HAS2 (hyaluronan synthase 2): ExTRI2; PMID 26264443
- INPPL1: ExTRI2; PMID 21770892
- HIF1A: ExTRI2 (4 up, 18 down); PMID 20430845, 29936638, 12509854, 10749120, 18268343, 19808899, 16849522, 24982421 and 14 more
- CCNA1: ExTRI2; PMID 18027847
- ABCG2: ExTRI2 (2 up, 3 down); PMID 24603487, 23603434, 4047098, 24032744, 25139413, 19265662
- FOXM1: ExTRI2; PMID 31270027
- NGFR: ExTRI2; PMID 19114034
- CHD1: ExTRI2; PMID 28166537
- MTF1: ExTRI2; PMID 21883094, 29707960
- HK2: ExTRI2 (2 up, 5 down); PMID 31802942, 29886375, 25176644, 35563663, 29436634, 37646142
- CXCR1: ExTRI2; PMID 24970800
- IDO1: ExTRI2 (0 up, 3 down); PMID 27082119, 30999388
- ARHGEF2: ExTRI2 (0 up, 2 down); PMID 25829446
- FKBP5: ExTRI2; PMID 21620777
- COL2A1: ExTRI2; PMID 24155249
- AKT2: ExTRI2 (2 up, 3 down); PMID 36217693, 10970827, 9885576, 23872024, 19001549
- SRC: ExTRI2 (1 up, 2 down); PMID 27391443, 21399647, 25682869, 30024792
- PIK3CB: ExTRI2 (0 up, 2 down); PMID 29566768, 28723560
- MEOX1: ExTRI2 (0 up, 4 down); PMID 32467227, 30662330, 27285982
- PDCD1LG2: ExTRI2; PMID 37311042
- AURKA: ExTRI2 (0 up, 3 down); PMID 29512701, 36930246
- MIR221: ExTRI2; PMID 26482612
- SKP2: ExTRI2 (0 up, 3 down); PMID 16425184, 16425372, 12429629, 17345711, 24491054, 25861627, 11250155
- CFL1 (cofilin 1): ExTRI2 (1 up, 2 down); PMID 36364935, 22689060, 14645219
- CDC6: ExTRI2 (0 up, 2 down); PMID 19107233
- PMAIP1: ExTRI2 (1 up, 1 down); PMID 26564429, 17060456
- CAV1: ExTRI2 (1 up, 3 down); PMID 23580232, 30024792
- TUBB3: ExTRI2 (2 up, 1 down); PMID 31412591, 28075472
- PTN: ExTRI2; PMID 20554748
- CCN4: ExTRI2; PMID 27466505
- IGFBP2: ExTRI2 (0 up, 8 down); PMID 16154532, 17372210, 25900365, 36104215
- PKM: ExTRI2 (0 up, 2 down); PMID 29886375, 30755064, 23863156, 30160042
- SLC13A3 (solute carrier family 13 member 3): ExTRI2; PMID 30037119
- MIR100: ExTRI2; PMID 35625614
- ICAM1 (intercellular adhesion molecule 1): ExTRI2 (1 up, 2 down); PMID 20864106, 26385178, 19540498
- CDCP1: ExTRI2; PMID 32250342
- KDM4B: ExTRI2; PMID 30266800
- ESR1: ExTRI2; PMID 19435893
- WDHD1: ExTRI2 (1 up, 1 down); PMID 33221821
- CD69: ExTRI2; PMID 15468057
- ACTA1: ExTRI2 (1 up, 6 down); PMID 22199248, 16179636, 25810340, 33985625, 31144376
- CRISP3: ExTRI2 (0 up, 4 down); PMID 23196798
- NOS2: ExTRI2 (0 up, 3 down); PMID 19116448, 30991141, 12115563, 33643925
- POU5F1: ExTRI2; PMID 21948699
- CAT: ExTRI2 (3 up, 3 down); PMID 24812624, 33731308, 22299584, 17186497, 37865041
- CD34: ExTRI2 (1 up, 2 down); PMID 23470565, 26564429, 25571952
- CLDN1: ExTRI2; PMID 35499228
- PHLPP1: ExTRI2 (0 up, 2 down); PMID 32294598, 27477328, 24599953
- MCL1: ExTRI2 (0 up, 3 down); PMID 36381235, 32737157
- PDPN (podoplanin): ExTRI2 (0 up, 3 down); PMID 22394497
- VTCN1: ExTRI2; PMID 30008617
- RHOA: ExTRI2 (1 up, 1 down); PMID 24858043, 26166433
- FN1: ExTRI2 (7 up, 4 down); PMID 22879939, 15890670, 28019709, 25810340, 20123964, 22199248, 26073081
- G3BP1 (G3BP stress granule assembly factor 1): ExTRI2; PMID 15782128
- MYC: ExTRI2 (3 up, 7 down); PMID 20032390, 10415336, 32703490, 28202458, 12208757, 29228674, 20922462, 18948956 and 3 more
- ADAM10: ExTRI2; PMID 28292959
- SOX9: ExTRI2 (1 up, 1 down); PMID 31663655, 26030748
- PTK2: ExTRI2 (5 up, 15 down); PMID 24486402, 12098769, 19563023, 28848709, 27121319, 11857088, 17393112, 17880912 and 16 more
- FZD7: ExTRI2; PMID 32703490
- MIR130B: ExTRI2; PMID 34974804, 34804985
- EIF2AK3: ExTRI2; PMID 23500889
- MMP9: ExTRI2 (9 up, 24 down); PMID 28202627, 12414663, 14984207, 19208038, 17706140, 26846484, 29030742, 27572739 and 15 more
- CD24: ExTRI2; PMID 33485866
- PLK2: ExTRI2; PMID 17060456
- TGFA: ExTRI2; PMID 15516982
- TCF3: ExTRI2; PMID 34455614
- ILK: ExTRI2 (0 up, 5 down); PMID 15105053, 11007949, 10644997, 10716737, 15782140, 11408933, 21719054
- PTK2B: ExTRI2 (5 up, 23 down); PMID 11103942, 15034601, 16842970, 17786934, 10698713, 26655726, 9799739, 14528320 and 25 more
- E2F1: ExTRI2; PMID 19190120
- SCNN1G: ExTRI2 (2 up, 1 down); PMID 26302186
- AGTR1: ExTRI2 (0 up, 2 down); PMID 21670418
- CD44: ExTRI2 (0 up, 2 down); PMID 33828085, 36388982
- CCL5: ExTRI2 (0 up, 2 down); PMID 31662325, 28522564
- MMP7: ExTRI2 (2 up, 4 down); PMID 32703490, 24143235, 14516315, 29030742, 27465552
- PREX2: ExTRI2 (1 up, 2 down); PMID 27111337, 26998152, 22622578, 25829446
- WNT4: ExTRI2 (0 up, 2 down); PMID 29367766, 33828085
- SAMHD1: ExTRI2; PMID 29274141
- NFE2L2: ExTRI2 (0 up, 4 down); PMID 24892215, 31891690
- SIRT3 (sirtuin 3): ExTRI2; PMID 29103158
- LINC00472: ExTRI2; PMID 32110098
- TRPV6: ExTRI2; PMID 24704446
- GLO1: ExTRI2; PMID 28929505
- CFAP251 (cilia and flagella associated protein 251): ExTRI2; PMID 30569117
- DKK1: ExTRI2; PMID 21125665
- VIM: ExTRI2 (1 up, 2 down); PMID 31136988, 25810340, 33146702, 30090420
- EGF: ExTRI2; PMID 34824590
- DDX3X (DEAD-box helicase 3 X-linked): ExTRI2; PMID 32626994
- PIK3R1: ExTRI2 (1 up, 9 down); PMID 11401316, 24754934, 21719054, 19223576, 12569555, 10648629, 29246444, 19864456 and 5 more
- ARL4C: ExTRI2 (0 up, 2 down); PMID 30357833
- SERPINE1: ExTRI2; PMID 25810340
- LGR5: ExTRI2 (1 up, 1 down); PMID 33828085, 33767594
- PRDM1: ExTRI2; PMID 29996100
- ATP6AP2: ExTRI2; PMID 32587106
- NRP2 (neuropilin 2): ExTRI2; PMID 22777769
- AKAP1: ExTRI2; PMID 15782128
- ACAN: ExTRI2 (0 up, 2 down); PMID 24155249, 31663655
- SOX2: ExTRI2; PMID 31179504, 32703490
- TEK: ExTRI2; PMID 17901375
- ADAM17: ExTRI2; PMID 27941799
- PGP: ExTRI2 (1 up, 1 down); PMID 35451580, 32552933
- MIR132: ExTRI2; PMID 26843422
- PCAT18: ExTRI2; PMID 31853187
- ACKR3: ExTRI2; PMID 31281490
- BGLAP: ExTRI2; PMID 27986563
- GSR: ExTRI2; PMID 33731308
- DLC1 (DLC1 Rho GTPase activating protein): ExTRI2; PMID 31806702
- GNA11: ExTRI2; PMID 28188128
- BIRC5: ExTRI2 (0 up, 3 down); PMID 19470765, 22859719
- DKK2: ExTRI2; PMID 29431745
- MMP2: ExTRI2 (8 up, 18 down); PMID 26299428, 11709701, 21520171, 31633295, 23819399, 16773187, 33146702, 26846484 and 15 more
- NANOG (Nanog homeobox): ExTRI2 (0 up, 2 down); PMID 29088815, 31179504, 21948699
- FHL2: ExTRI2; PMID 28662101
- PIK3CD: ExTRI2; PMID 37670888
- KLK3: ExTRI2 (0 up, 2 down); PMID 16637073, 35905714, 11278645
- PTPN11: ExTRI2 (0 up, 3 down); PMID 22325465, 25263564, 26385178
- ARL4D: ExTRI2 (0 up, 3 down); PMID 18240926
- IL10: ExTRI2; PMID 22043008
